An enzyme

Reaction
- Hydrolysis of the terminal alpha-D-mannosyl-(1->3)-alpha-D-mannose disaccharide from alpha-D-mannosyl-(1->3)-alpha-D-mannosyl-(1->2)-alpha-D-mannosyl-(1->2)-alpha-D-mannosyl side chains in fungal cell wall alpha-mannans.

Name of this enzyme: alpha-mannan endo-1,2-alpha-mannanase
EC 3.2.1.198
Class: Hydrolases > Glycosylases > Glycosidases, i.e. enzymes that hydrolyse O- and S-glycosyl compounds
Systematic name: alpha-mannan 1,2-[alpha-D-mannosyl-(1->3)-alpha-D-mannose] hydrolase

Comment
- The enzyme, characterized from the gut bacteria Bacteroides thetaiotaomicron and Bacteroides xylanisolvens, can also catalyse the reaction of EC 3.2.1.130, glycoprotein endo-alpha-1,2-mannosidase.

Orthologs
- alpha-mannan endo-1,2-alpha-mannanase / glycoprotein endo-alpha-1,2-mannosidase (K21132)

History
- EC 3.2.1.198 created 2016

References
- Hakki Z et al. Structural and kinetic dissection of the endo-alpha-1,2-mannanase activity of bacterial GH99 glycoside hydrolases from Bacteroides spp. Chemistry 21:1966-77 (2015) PMID:25487964
- Cuskin F et al. Human gut Bacteroidetes can utilize yeast mannan through a selfish mechanism. Nature 517:165-9 (2015) PMID:25567280
